Organism: Homo sapiens

Steps:

Step 1: ADRA2A,B,C bind ADR,NAd
Equation: ADR, NAd [extracellular region] + ADRA2A,B,C [plasma membrane] => ADRA2A,B,C:ADR,NAd [plasma membrane]
Alpha-2 adrenoceptors couple with G protein alpha-i subtype which decreases adenylyl cyclase activity, thus reducing cAMP intracellular levels resulting in smooth muscle contraction. There are three alpha-2 subtypes in humans; 2A (Kobilka BK et al, 1987), 2B (Weinshank RL et al, 1990) and 2C (Hirasawa A et al, 1993).
Where:
  ADR, NAd = any of ADR, NAd
  ADR = (R)-adrenaline(1+)
  NAd = (R)-noradrenaline(1+)
  ADRA2A,B,C = any of ADRA2A, ADRA2B, ADRA2C
  ADRA2A,B,C:ADR,NAd = complex of ADR, NAd, ADRA2A,B,C
PMID: 8396931, 2172775, 2823383
Leads on, in another pathway, to: Liganded Gz-activating GPCRs bind inactive heterotrimeric G-protein Gz

Participating genes (3): ADRA2A, ADRA2B, ADRA2C

These steps make up the pathway: Adrenaline signalling through Alpha-2 adrenergic receptor
Reactome R-HSA-392023; GO: platelet activation (GO:0030168)

Parent pathway: Platelet Aggregation (Plug Formation)

Adrenaline (epinephrine) signalling via the alpha-2 adrenergic receptor has many effects including inhibition of insulin release in pancreas, induction of glucagon release from pancreas, contraction of sphincters of the gastrointestinal tract, negative feedback processes in neuronal synapses and stimulation of platelet aggregation. This receptor preferentially couples to members of the Gi class of heterotrimeric G-proteins, leading to inhibition af adenylate cyclase and thereby decreased cAMP levels.
PMID: 10636873, 8099279, 2823383